# EPHA5 (EPH receptor A5)

Organism: Homo sapiens
Source: PhosphoSitePlus kinase-substrate dataset
Notation: residue and position, then seven residues on each side, with modifiable residues in lower case

Substrates (1):
- GLO1 (glyoxalase I): Y136 GIAVPDVysACkRFE in Glyoxalase (in vivo and in vitro)
